Organism: Homo sapiens
Source: UniProt keyword, keyword

Members (465):
1. A3GALT2, A4GALT, A4GNT, A6NDX4, AADAC, AADACL4, ABHD1, ABHD13, ABHD14A, ABHD2, ABHD3, ABHD6, ABO, ACSL1, ACSL3, ACSL4, ACSL5, ALG1, ALG5, ANKLE2, ANPEP, AOC2, AOC3, APMAP, ARMCX1, ARMCX2, ARMCX3, ARMCX6, ASAH2, ASGR1, ASGR2, ASPH, ASPHD1, ASPHD2, ATF6, ATF6B, ATP1B1, ATP1B2, ATP1B3, ATP1B4, ATP4B, B3GALNT1, B3GALNT2, B3GALT1, B3GALT2, B3GALT4, B3GALT5, B3GALT6, B3GALT9, B3GAT1
2. B3GAT2, B3GAT3, B3GLCT, B3GNT2, B3GNT3, B3GNT4, B3GNT5, B3GNT6, B3GNT7, B3GNT8, B3GNT9, B4GALNT1, B4GALNT2, B4GALNT3, B4GALNT4, B4GALT1, B4GALT2, B4GALT3, B4GALT4, B4GALT5, B4GALT6, B4GALT7, B4GAT1, BPNT2, BST2, BTNL2, C1GALT1, C1GALT1C1, C1GALT1C1L, C1orf210, C6orf89, CANT1, CCPG1, CD207, CD209, CD38, CD40LG, CD69, CD70, CD72, CD74, CEMIP2, CHPF, CHPF2, CHST1, CHST10, CHST11, CHST12, CHST13, CHST14
3. CHST15, CHST2, CHST3, CHST4, CHST5, CHST6, CHST7, CHST8, CHST9, CHSY1, CHSY3, CISD1, CKAP4, CLEC10A, CLEC12A, CLEC12B, CLEC17A, CLEC1A, CLEC1B, CLEC2A, CLEC2B, CLEC2D, CLEC4A, CLEC4C, CLEC4D, CLEC4E, CLEC4F, CLEC4G, CLEC4M, CLEC5A, CLEC6A, CLEC7A, CLEC9A, CLECL1P, CLN5, COL13A1, COL17A1, COL23A1, COL25A1, COLEC12, COMT, COMTD1, CORIN, CREB3, CREB3L1, CREB3L2, CREB3L3, CREB3L4, CSGALNACT1, CSGALNACT2
4. CT83, CYP4Z1, CYP4Z2P, DBH, DHRS7B, DIO3, DIPK1A, DIPK1B, DIPK1C, DPP10, DPP4, DPP6, DYNAP, DYSF, EBAG9, ECE1, ECE2, ECEL1, EDA, EDEM1, ENPEP, ENPP1, ENPP3, ENTPD6, EPHX4, ERAP1, ERAP2, ERLIN1, ERLIN2, EXT1, EXT2, EXTL1, EXTL2, EXTL3, FAM20B, FAM20C, FAM234A, FAP, FASLG, FCER2, FIBCD1, FICD, FKRP, FKTN, FOLH1, FUT1, FUT10, FUT11, FUT2, FUT3
5. FUT4, FUT5, FUT6, FUT7, FUT8, FUT9, GAL3ST1, GAL3ST2, GAL3ST3, GAL3ST4, GALNT1, GALNT10, GALNT11, GALNT12, GALNT13, GALNT14, GALNT15, GALNT16, GALNT17, GALNT18, GALNT2, GALNT3, GALNT4, GALNT5, GALNT6, GALNT7, GALNT8, GALNT9, GALNTL5, GALNTL6, GASK1B, GBGT1, GCNT1, GCNT2, GCNT3, GCNT4, GCNT7, GGT1, GGT3P, GGT5, GGT6, GGT7, GGTA1, GLCE, GLDN, GLT6D1, GLT8D1, GLT8D2, GNPTAB, GOLIM4
6. GOLM1, GOLM2, GXYLT1, GXYLT2, HPN, HS2ST1, HS3ST2, HS3ST3A1, HS3ST3B1, HS3ST4, HS3ST5, HS3ST6, HS6ST1, HS6ST2, HS6ST3, HSD11B1, HSD17B2, IER3, IFITM3, ITM2A, ITM2B, ITM2C, KEL, KLRB1, KLRC1, KLRC2, KLRC3, KLRC4, KLRD1, KLRF1, KLRF2, KLRG1, KLRK1, KTN1, LARGE1, LARGE2, LAT, LAT2, LAX1, LEMD1, LFNG, LIME1, LNPEP, LPCAT1, LPCAT2, LRRC59, LTB, LVRN, MAN1A1, MAN1A2
7. MAN1B1, MAN1C1, MAN2A1, MAN2A2, MANEA, MANEAL, MARCO, MCEMP1, MFNG, MFRP, MGAM, MGAM2, MGAT1, MGAT2, MGAT3, MGAT4A, MGAT4B, MGAT4C, MGAT4D, MGAT5, MGAT5B, MME, MMEL1, MMP23B, MOGS, MSR1, MTARC1, MYOF, MYORG, NAALAD2, NAALADL1, NAALADL2, NAT8, NAT8B, NCEH1, NDST1, NDST2, NDST3, NDST4, NFE2L1, NPTXR, NSG1, NSG2, OGFOD3, OLR1, OST4, OTOF, P4HTM, PAG1, PEX26
8. PHEX, PLD3, PLD4, PLVAP, PNPLA2, PNPLA3, POMGNT1, POMGNT2, POMK, PRR7, PRRT1, PXYLP1, Q8N9W7, RARRES1, RDH10, RDH11, RFNG, RXYLT1, SCARA3, SCARA5, SEC11A, SEC11B, SEC11C, SEMA5B, SGCB, SGCD, SGCG, SGCZ, SGPL1, SI, SIGIRR, SLC3A1, SLC3A2, SMIM1, SMIM23, SPACA3, SPCS3, ST14, ST3GAL1, ST3GAL2, ST3GAL3, ST3GAL4, ST3GAL5, ST3GAL6, ST6GAL1, ST6GAL2, ST6GALNAC1, ST6GALNAC2, ST6GALNAC3, ST6GALNAC4
9. ST6GALNAC5, ST6GALNAC6, ST8SIA1, ST8SIA2, ST8SIA3, ST8SIA4, ST8SIA5, ST8SIA6, STBD1, STOML1, STOML3, SUN1, SUN2, SYNDIG1, SYT14, SYT15, SYT8, TENM2, TFR2, TFRC, TMEM106B, TMPO, TMPRSS11A, TMPRSS11B, TMPRSS11D, TMPRSS11E, TMPRSS11F, TMPRSS13, TMPRSS15, TMPRSS2, TMPRSS3, TMPRSS4, TMPRSS5, TMPRSS6, TMPRSS7, TMPRSS9, TNF, TNFRSF13B, TNFRSF13C, TNFRSF17, TNFSF10, TNFSF11, TNFSF12, TNFSF13B, TNFSF14, TNFSF15, TNFSF18, TNFSF4, TNFSF8, TNFSF9
10. TNMD, TPST1, TPST2, TRAT1, TRHDE, UQCC6, UST, UXS1, VAMP7, WSCD1, WSCD2, XBP1, XXYLT1, XYLT1, XYLT2

Category: Signal-anchor